Whole genome and gene set enrichment analysis of cells expressing mutants of neuroserpin show an upregulation of the cholesterol pathway when polymers are expressed
Sterol metabolism regulates neuroserpin polymer degradation in the absence of the unfolded protein response in the dementia FENIB. Benoit D. Roussel, et al. Hum Mol Genet. 2013 Nov 15;22(22):4616-4626. PMC3889810, F6

Whole genome and gene set enrichment analysis of cells expressing mutants of neuroserpin show an upregulation of the cholesterol pathway when polymers are expressed. Fold changes representation in the cholesterol biosynthesis pathway of cells expressing wild-type, G392E or Δ neuroserpin based on the microarray analysis (GEO number GSE46230) followed by a Gene Set Enrichment analysis ().

Possible Homo sapiens genes, matched automatically to the figure's text: HMGCS1, SREBF1, SREBF2, DHCR7, HMGCR, MVK, NSDHL, PMVK, CYP51A1, IDI1, MVD, LSS, FDPS, SQLE, FDFT1
Possible Mus musculus genes, matched automatically to the figure's text: Hmgcs1, Srebf1, Srebf2, Dhcr7, Hmgcr, Mvk, Nsdhl, Pmvk, Idi1, Mvd, Lss, Fdps, Sqle, Fdft1
